Organism: Glaesserella parasuis serovar 5 (strain SH0165) (Haemophilus parasuis)

Sub-pathway: L-glutamate 5-semialdehyde from L-glutamate
Step 2 of 2: Gamma-glutamyl phosphate reductase, gene proA (HAPS_1380), UniProt B8F6K8, EC 1.2.1.41
  L-glutamate 5-semialdehyde + phosphate + NADP(+) = L-glutamyl 5-phosphate + NADPH + H(+) [RHEA:19541]
  Location: Cytoplasm
  Function: Catalyzes the NADPH-dependent reduction of L-glutamate 5-phosphate into L-glutamate 5-semialdehyde and phosphate. The product spontaneously undergoes cyclization to form 1-pyrroline-5-carboxylate.
  Evidence for the pathway: by sequence model

Pathway: L-proline biosynthesis (amino-acid biosynthesis) in Glaesserella parasuis serovar 5 (strain SH0165) (Haemophilus parasuis).
